HLA-DMA (major histocompatibility complex, class II, DM alpha)
Signalling relations curated in SPIKE. Organism: Homo sapiens.

Interacts with: HLA-DMB [PMID 9768757]